chromium tripicolinate
Rattus norvegicus, Comparative Toxicogenomics Database, MeSH C079689

Chromium tripicolinate results in decreased activity of protein:
- Cat (PMID 19693677)

Interactions in context:
- chromium tripicolinate inhibits the reaction [Alloxan results in increased activity of ACOX1 protein] (PMID 19693677)
- chromium tripicolinate affects the reaction [[AVP protein results in increased uptake of Calcium] which results in increased secretion of Calcium] (PMID 9446840)
- chromium tripicolinate affects the reaction [INS1 protein affects the reaction [[AVP protein results in increased uptake of Calcium] which results in increased secretion of Calcium]] (PMID 9446840)
- INS1 protein affects the reaction [chromium tripicolinate affects the reaction [[AVP protein results in increased uptake of Calcium] which results in increased secretion of Calcium]] (PMID 9446840)
- chromium tripicolinate inhibits the reaction [Alloxan results in decreased activity of CAT protein] (PMID 19693677)
- chromium tripicolinate inhibits the reaction [Streptozocin results in decreased activity of CAT protein] (PMID 23122718)
- chromium tripicolinate inhibits the reaction [Streptozocin results in decreased activity of GSR protein] (PMID 23122718)
- chromium tripicolinate promotes the reaction [INS1 protein results in increased phosphorylation of IRS1 protein] (PMID 16424121)
- chromium tripicolinate results in decreased expression of and results in decreased activity of PTPN1 protein (PMID 16424121)
